Caption: Overview of the PATHLINKER algorithm. Given an interactome, we identify a set of receptors and a set of TRs for a particular curated pathway (e.g., Wnt). We apply PATHLINKER to reconstruct the pathway, ranking proteins and interactions by their first occurrence in the k shortest paths from any receptor to any TR. Using the curated pathway as a ground truth, we evaluate the performance of PATHLINKER. We combine the ranked lists for multiple curated pathways to obtain an aggregate evaluation.
Paper: Pathways on demand: automated reconstruction of human signaling networks. Anna Ritz, et al. NPJ Syst Biol Appl. 2016;2:16002. PMC5516854, F1
Pathway figure: PATHLINKER algorithm
